MNXR174552: Mg2+-ATPase

Reaction: H(+) [side 1] + 16:0-t16:1-PG [side 2] + ADP [side 1] + phosphate [side 1] = 16:0-t16:1-PG [side 1] + ATP [side 1] + H2O [side 1]
Mass and charge balanced. Transport between compartments.
Compounds:
- H(+) (MNXM1; mnx:PROTON), H, charge 1, SMILES [H+]
- 16:0-t16:1-PG (MNXM32509; chebi:191304), C38H72O10P, charge -1, SMILES CCCCCCCCCCCC/C=C/CC(=O)O[C@H](COC(=O)CCCCCCCCCCCCCCC)COP(=O)([O-])OC[C@@H](O)CO
- ADP (MNXM40333; chebi:456216), C10H12N5O10P2, charge -3, SMILES NC1=NC=NC2=C1N=CN2[C@@H]1O[C@H](COP(=O)([O-])OP(=O)([O-])[O-])[C@@H](O)[C@H]1O
- phosphate (MNXM9; chebi:43474), HO4P, charge -2, SMILES [H]OP(=O)([O-])[O-]
- ATP (MNXM3; chebi:30616), C10H12N5O13P3, charge -4, SMILES NC1=NC=NC2=C1N=CN2[C@@H]1O[C@H](COP(=O)([O-])OP(=O)([O-])OP(=O)([O-])[O-])[C@@H](O)[C@H]1O
- H2O (WATER; mnx:WATER), H2O, charge 0, SMILES [H]O[H]
EC numbers: 3.6.3.1 (Transferred entry: 7.6.2.1)

The same reaction in each source database:
- ModelSEED rxn18225 (Mg2+-ATPase; 3.6.3.1-RXN.ce.metaexp.CPD-8261_CPD-8261; ATP phosphohydrolase (phospholipid-flipping); aminophospholipid-transporting ATPase; flippase; phospholipid-translocating ATPase): H2O [inside] + ATP [inside] + 1-16:0-2-trans-16:1-phosphatidylglycerol [inside] = ADP [inside] + Phosphate [inside] + H+ [inside] + 1-16:0-2-trans-16:1-phosphatidylglycerol [outside]
